cyclohexanol degradation (MetaCyc pathway; reactions matched in BKMS-react)

- 6-hydroxyhexanoate dehydrogenase (EC 1.1.1.258): 6-hydroxyhexanoate + NAD+ = 6-oxohexanoate + NADH + H+
   note: natural substrates
   ids: KEGG R05283; MetaCyc 6-HYDROXYHEXANOATE-OXIDATION-RXN; BRENDA BR26043
- alcohol dehydrogenase (EC 1.1.1.1) [Homo sapiens ADH1A, ADH1B, ADH1C, ADH6, ADH7, ADH5; Mus musculus Adh1, Adh7, Adh5; Saccharomyces cerevisiae S288C ADH1, ADH2, ADH3, ADH4, ADH5, SFA1; Escherichia coli K-12 yiaY, adhE, adhP, eutG, frmA; Arabidopsis thaliana ADH1, At1g22430, At1g22440, At1g32780, At1g64710, At4g22110, At5g24760, At5g42250, ADH2]; indanol dehydrogenase (EC 1.1.1.112) [Homo sapiens AKR1C1, AKR1C2]; cyclopentanol dehydrogenase (EC 1.1.1.163); carbonyl reductase (NADPH) (EC 1.1.1.184) [Homo sapiens CBR1, CBR3, DHRS4; Mus musculus Cbr1, Cbr2, Cbr3, Dhrs4]; carveol dehydrogenase (EC 1.1.1.243); cyclohexanol dehydrogenase (EC 1.1.1.245); alcohol dehydrogenase [NAD(P)+] (EC 1.1.1.71) [Homo sapiens CBR1; Mus musculus Cbr1]: cyclohexanol + NAD+ = cyclohexanone + NADH + H+
   note: natural substrates
   ids: KEGG R02229; MetaCyc CYCLOHEXANOL-DEHYDROGENASE-RXN; SABIO-RK 8784; BRENDA BR29281
-  (EC 3.1.1); carboxylesterase (EC 3.1.1.1) [Homo sapiens CES1, CES2, CES3, CES5A, OVCA2; Mus musculus Ces1c, Ces1d, Ces1e, Ces1f, Ces1, Ces3a, Ces3b, Ces5a, Ovca2; Escherichia coli K-12 frsA; Arabidopsis thaliana CXE11, CXE12, CXE13, CXE16, CXE17, CXE18, CXE1, CXE20, CXE2, CXE3, CXE4, CXE5; Bacillus subtilis subsp. subtilis str. 168 est, nap, ybfK]; gluconolactonase (EC 3.1.1.17) [Homo sapiens RGN; Mus musculus Rgn]; 1,4-lactonase (EC 3.1.1.25); quorum-quenching N-acyl-homoserine lactonase (EC 3.1.1.81) [Homo sapiens PON1, PON2, PON3; Mus musculus Pon1, Pon2, Pon3]; monoterpene epsilon-lactone hydrolase (EC 3.1.1.83): epsilon-caprolactone + H2O = 6-hydroxyhexanoic acid
   note: natural substrates
   ids: KEGG R03751; MetaCyc 6-HEXANOLIDE-HYDROLYSIS-RXN; BRENDA BS400913
- aldehyde dehydrogenase (NADP+) (EC 1.2.1.4) [Saccharomyces cerevisiae S288C ALD5, ALD6; Escherichia coli K-12 aldB]; 6-oxohexanoate dehydrogenase (EC 1.2.1.63): 6-oxohexanoate + NADP+ + H2O = adipate + NADPH + H+
   note: natural substrates
   ids: KEGG R05099; MetaCyc 6-OXOHEXANOATE-OXIDATION-RXN; BRENDA BR29419
- cyclopentanone monooxygenase (EC 1.14.13.16); cyclohexanone monooxygenase (EC 1.14.13.22); phenylacetone monooxygenase (EC 1.14.13.92): cyclohexanone + NADPH + H+ + O2 = hexano-6-lactone + NADP+ + H2O
   note: natural substrates
   ids: KEGG R02231; MetaCyc CYCLOHEXANONE-MONOOXYGENASE-RXN; SABIO-RK 2202; BRENDA BR40431
Gene names in square brackets are Swiss-Prot proteins with that EC number.